EC 3.4.22.51: cruzipain

Other names: congopain; cruzain; evansain; trypanopain
Class: Hydrolases (EC 3.-.-.-) > Acting on peptide bonds (peptidases) (EC 3.4.-.-) > Cysteine endopeptidases (EC 3.4.22.-)
Reaction catalysed:
- Broad endopeptidase specificity similar to that of cathepsin L
Comments:
- Is located in the digestive vacuoles of the parasitic trypanosome and contributes to the nutrition of the organism by digestion of host proteins.
- Belongs to peptidase family C1.

Swiss-Prot proteins (1 in 1 organisms):
- Trypanosoma cruzi: P25779
